qwer (PW124458)

Organism: actinobacillus succinogenes 130Z
Category: Metabolic

Compounds and other labels in the diagram:
1-Methylhistidine; 3-Hydroxy-3-methylglutaryl-CoA; HMG-CoA